Pathway: pyridoxine 5'-phosphate biosynthesis
Organism: Helicobacter pylori (strain DSM 105292 / G27)

Class: Cofactor biosynthesis

Sub-pathway: pyridoxine 5'-phosphate from D-erythrose 4-phosphate
Step 4 of 5: 4-hydroxythreonine-4-phosphate dehydrogenase, gene pdxA (HPG27_1520), UniProt B5Z9L3, EC 1.1.1.262
  4-(phosphooxy)-L-threonine + NAD(+) = 3-amino-2-oxopropyl phosphate + CO2 + NADH [RHEA:32275]
  Cofactors: Zn(2+), Mg(2+), Co(2+)
  Location: Cytoplasm
  Function: Catalyzes the NAD(P)-dependent oxidation of 4-(phosphooxy)-L-threonine (HTP) into 2-amino-3-oxo-4-(phosphooxy)butyric acid which spontaneously decarboxylates to form 3-amino-2-oxopropyl phosphate (AHAP).
  Evidence for the pathway: by sequence model
Step 5 of 5: Pyridoxine 5'-phosphate synthase, gene pdxJ (HPG27_1519), UniProt B5Z9L2, EC 2.6.99.2
  3-amino-2-oxopropyl phosphate + 1-deoxy-D-xylulose 5-phosphate = pyridoxine 5'-phosphate + phosphate + 2 H2O + H(+) [RHEA:15265]
  Location: Cytoplasm
  Function: Catalyzes the complicated ring closure reaction between the two acyclic compounds 1-deoxy-D-xylulose-5-phosphate (DXP) and 3-amino-2-oxopropyl phosphate (1-amino-acetone-3-phosphate or AAP) to form pyridoxine 5'-phosphate (PNP) and inorganic phosphate.
  Evidence for the pathway: by sequence model
